Reaction: S-adenosyl-L-homocysteine + H(+) + beta-tocopherol = S-adenosyl-L-methionine + delta-tocopherol
Mass and charge balanced.
Compounds:
- S-adenosyl-L-homocysteine (MNXM1102167; chebi:57856), C14H20N6O5S, charge 0, SMILES NC1=NC=NC2=C1N=CN2[C@@H]1O[C@H](CSCC[C@H]([NH3+])C(=O)[O-])[C@@H](O)[C@H]1O
- H(+) (MNXM1; mnx:PROTON), H, charge 1, SMILES [H+]
- beta-tocopherol (MNXM4488; chebi:47771), C28H48O2, charge 0, SMILES CC1=C2O[C@](C)(CCC[C@H](C)CCC[C@H](C)CCCC(C)C)CCC2=C(C)C(O)=C1
- S-adenosyl-L-methionine (MNXM1363767; chebi:59789), C15H23N6O5S, charge 1, SMILES C[S+](CC[C@H]([NH3+])C(=O)[O-])C[C@H]1O[C@@H](N2C=NC3=C2N=CN=C3N)[C@H](O)[C@@H]1O
- delta-tocopherol (MNXM5121; chebi:47772), C27H46O2, charge 0, SMILES CC1=C2O[C@](C)(CCC[C@H](C)CCC[C@H](C)CCCC(C)C)CCC2=CC(O)=C1

The same reaction in each source database:
- BiGG: S-Adenosyl-L-homocysteine + Beta-Tocopherol + H+ = S-Adenosyl-L-methionine + Delta-Tocopherol
- BiGG: S-Adenosyl-L-homocysteine + H+ + Beta-Tocopherol = S-Adenosyl-L-methionine + Delta-Tocopherol
- KEGG: delta-Tocopherol + S-Adenosyl-L-methionine <=> beta-Tocopherol + S-Adenosyl-L-homocysteine
- MetaCyc: S-adenosyl-L-methionine + delta-tocopherol => S-adenosyl-L-homocysteine + beta-tocopherol + H+
- Rhea: delta-tocopherol + S-adenosyl-L-methionine = beta-tocopherol + S-adenosyl-L-homocysteine + H(+)
- ModelSEED: S-Adenosyl-L-methionine + delta-Tocopherol = S-Adenosyl-homocysteine + H+ + beta-Tocopherol

Names: Delta-tocopherol methyltransferase; Tocopherol O-methyltransferase(2); S-adenosyl-L-methionine:delta-tocopherol 5-O-methyltransferase; R07504; RXN-2562.d; tocopherol C-methyltransferase
EC numbers: 2.1.1.95 (tocopherol C-methyltransferase)
Source identifiers: BiGG TMTD, BiGG TOCOPHOM2, KEGG R07504, MetaCyc RXN-2562, Rhea 37991, ModelSEED rxn07335, ModelSEED rxn23800
MetaNetX MNXR188926
